Operon: dgk to dck operon
Species: Bacillus subtilis 168
Database: SubtiWiki

Genes in order:
1. dgk (BSU_00150): deoxyguanosine kinase
2. dck (BSU_00140): deoxyadenosin/deoxycytidine kinase
